Curated chemical-gene interactions, Comparative Toxicogenomics Database
Organism: Homo sapiens

The compound results in decreased activity of protein:
- AKR1A1, AKR1B1, AKR1B10 (PMID 30469331)

Interactions in context:
- AKR1B1 protein results in increased reduction of the compound (PMID 19014918)
- [AKR1B10 protein co-treated with NADP] affects the reduction of the compound (PMID 17329238)
- AKR1B10 protein results in increased metabolism of the compound (PMID 18325492)
- AKR1B10 protein results in increased reduction of the compound (PMID 19014918, 19028477)
- ciprofibrate inhibits the reaction [AKR1B10 protein results in increased reduction of the compound] (PMID 19028477)
- ethyl 1-benzyl-3-hydroxy-2(5H)-oxopyrrole-4-carboxylate inhibits the reaction [AKR1B10 protein results in increased reduction of the compound] (PMID 19028477)
- Fenofibrate inhibits the reaction [AKR1B10 protein results in increased reduction of the compound] (PMID 19028477)
- fenofibric acid inhibits the reaction [AKR1B10 protein results in increased reduction of the compound] (PMID 19028477)
- pirinixic acid inhibits the reaction [AKR1B10 protein results in increased reduction of the compound] (PMID 19028477)
- sorbinil inhibits the reaction [AKR1B10 protein results in increased reduction of the compound] (PMID 19028477)
- zopolrestat inhibits the reaction [AKR1B10 protein results in increased reduction of the compound] (PMID 19028477)
- AKR1B15 protein results in increased metabolism of the compound (PMID 21276782)
- DHRS3 protein results in increased metabolism of the compound (PMID 25451588)

Compound: Glyceraldehyde (MeSH D005985)
